Post-Translational Modifications of G Protein–Coupled Receptors Control Cellular Signaling Dynamics in Space and Time
Post-Translational Modifications of G Protein–Coupled Receptors Control Cellular Signaling Dynamics in Space and Time. Anand Patwardhan, et al. Pharmacol Rev. 2021 Jan;73(1):120-151. PMC7736832, F5

Model of GPCR regulation by ubiquitination. Biosynthesis and folding of GPCRs is monitored with stringent quality-control machinery in the ER, which targets misfolded GPCRs for ubiquitination and degradation through the ERAD-proteosomal pathway that releases ubiquitin (Ub) back to the cytosol. Properly folded GPCRs are delivered to the plasma membrane, where GPCRs are targeted for ubiquitination either basally or after agonist stimulation. Ubiquitination of GPCRs by E3 ligases has been implicated in agonist-induced internalization or basal receptor retention at the plasma membrane. Once internalized, ubiquitinated GPCR has multiple fates, including 1) recycling back to the plasma membrane, initiated by the action of deubiquitinases; 2) targeting for lysosomal degradation; and 3) ubiquitin-driven endosomal signaling.

Text mining of the figure suggests these Homo sapiens genes: APP, AAAS, AAA1, ZUP1, NAA10, PSMA1, PSMA2, PSMA3, PSMA4, PSMA5, PSMA6, PSMA7, PSMA8, PSMB1, PSMB10, PSMB2, PSMB3, PSMB4, PSMB5, PSMB6, PSMB7, PSMB8, PSMB9, PSMC1, PSMC2, PSMC3, PSMC4, PSMC5, PSMC6, PSMD1, PSMD10, PSMD11, PSMD12, PSMD13, PSMD14, PSMD2, PSMD3, PSMD4, PSMD5, PSMD6, PSMD7, PSMD8, PSMD9, PSME1, PSME2, PSME3, PSMF1, SEM1, USP5
